Pathway figure: Epithelial Membrane Protein 1 Promotes Sensitivity to RSL3-Induced Ferroptosis and Intensifies Gefitinib Resistance in Head and Neck Cancer
Paper: Epithelial Membrane Protein 1 Promotes Sensitivity to RSL3-Induced Ferroptosis and Intensifies Gefitinib Resistance in Head and Neck Cancer. Ying Wang, et al. Oxid Med Cell Longev. 2022;2022:4750671. PMC9007691, F6
Candidate Homo sapiens genes, from OCR of the figure and alias matching: EMP1, RAC1, NOX1

Caption: Schematic abstract of the possible underlying mechanism of EMP1 promotion RSL3-induced ferroptosis sensitivity by controlling the Rac1/NOX1 in HNSCC cells. EMP1 overexpression enhanced the resistance to gefitinib by promoting ferroptosis via ERK pathway.
